# putative RNA 2'-phosphotransferase
KEGG ortholog K07559
Symbol: kptA
EC: 2.7.1.-

[Functional classification]
  KEGG Orthology (KO) > Brite Hierarchies > Protein families: genetic information processing > Transfer RNA biogenesis
  Transfer RNA biogenesis > Prokaryotic type > tRNA spricing factors > Other tRNA splicing factors

[Genes in model organisms]
  Escherichia coli K-12 MG1655: kptA
  Pseudomonas aeruginosa PAO1: PA0054

[Cross-references]
  COG: COG1859

[References]
  Spinelli SL et al. Transient ADP-ribosylation of a 2'-phosphate implicated in its removal from ligated tRNA during splicing in yeast. J Biol Chem 274:2637-44 (1999) PMID:9915792
